Organisms with evidence: not recorded in this copy
Source: MetaCyc

Reaction steps:
1. (S)-autumnaline + a reduced [NADPH-hemoprotein reductase] + oxygen => (S)-isoandrocymbine + an oxidized [NADPH-hemoprotein reductase] + 2 H2O (EC 1.14.19.-)
   enzyme: autumnaline cytochrome P-450 oxidase, gene not recorded
2. S-adenosyl-L-methionine + (S)-isoandrocymbine => H+ + O-methylandrocymbine + S-adenosyl-L-homocysteine (EC 2.1.1.-)
   enzyme: isoandrocymbine O-methyltransferase, gene not recorded
3. O-methylandrocymbine + oxygen => N-formyldemecolcine + H2O (EC 1.14.13.-)
   enzyme: O-methylandrocymbine cytochrome P450 oxidase, gene not recorded; inhibited by carbon monoxide, a c-type cytochrome
4. N-formyldemecolcine + H2O => demecolcine + formate (EC 3.5.1.-)
   enzyme: N-formyldemecolcine deformylase, gene not recorded
5. demecolcine + NADPH + oxygen + H+ => deacetylcolchicine + NADP+ + H2O + formaldehyde (EC 1.14.13.-)
   enzyme: demecolcine demethylase, gene not recorded
6. deacetylcolchicine + acetyl-CoA => H+ + (S)-colchicine + coenzyme A (EC 2.3.1.-)
   enzyme: deacetylcolchicine N-acetyltransferase, gene not recorded

The pathway described above is: colchicine biosynthesis

Identifier: PWY-5846
Pathway class: Tropane Alkaloid Biosynthesis
Expected taxonomic range: Colchicum
